triphenyltin chloride
Homo sapiens, Comparative Toxicogenomics Database, MeSH C012594

Triphenyltin chloride results in decreased expression of protein:
- ANXA5, GAPDH, NME2, VIM (PMID 30806631)

Triphenyltin chloride results in increased expression of mRNA:
- CGB3, CYP19A1 (PMID 15941851)
- HSD11B2 (PMID 31927052)
- HSD17B1 (PMID 16513093)

Triphenyltin chloride results in increased secretion of protein:
- CGB3 (PMID 15941851)
- TNF (PMID 8660944)

Triphenyltin chloride results in increased activity of protein:
- HSD17B1 (PMID 16513093)
- PPARG (PMID 26172262)

Interactions in context:
- [triphenyltin chloride results in increased abundance of triphenyltin] which results in increased expression of ABCA1 mRNA (PMID 35998708)
- Tretinoin promotes the reaction [triphenyltin chloride results in decreased expression of ANXA5 protein] (PMID 30806631)
- triphenyltin chloride inhibits the reaction [[6-fluorotestosterone co-treated with Norgestrel] binds to and results in increased activity of AR protein] (PMID 33049310)
- triphenyltin chloride binds to and results in decreased activity of ESR2 protein (PMID 33049310)
- triphenyltin chloride promotes the reaction [Tretinoin results in decreased expression of GAPDH protein] (PMID 30806631)
- 4-(4-fluorophenyl)-2-(4-hydroxyphenyl)-5-(4-pyridyl)imidazole inhibits the reaction [triphenyltin chloride results in increased activity of HSD11B2 protein] (PMID 31927052)
- Cycloheximide promotes the reaction [triphenyltin chloride results in increased expression of HSD11B2 mRNA] (PMID 31927052)
- Dactinomycin inhibits the reaction [triphenyltin chloride results in increased expression of HSD11B2 mRNA] (PMID 31927052)
- Glycyrrhetinic Acid inhibits the reaction [triphenyltin chloride results in increased activity of HSD11B2 protein] (PMID 31927052)
- RXRA protein affects the reaction [triphenyltin chloride results in increased expression of and results in increased activity of HSD11B2 protein] (PMID 31927052)
- RXRA protein affects the reaction [triphenyltin chloride results in increased expression of HSD11B2 mRNA] (PMID 31927052)
- triphenyltin chloride results in increased expression of and results in increased activity of HSD11B2 protein (PMID 31927052)
- Tretinoin promotes the reaction [triphenyltin chloride results in decreased expression of NME2 protein] (PMID 30806631)
- triphenyltin chloride binds to and results in increased activity of NR1I2 protein (PMID 33049310)
- diphenyltin chloride inhibits the reaction [triphenyltin chloride binds to PPARG protein] (PMID 19497422)
- tetrabutyltin inhibits the reaction [triphenyltin chloride binds to PPARG protein] (PMID 19497422)
- tributyltin inhibits the reaction [triphenyltin chloride binds to PPARG protein] (PMID 19497422)
- triphenyltin chloride binds to and results in increased activity of PPARG protein (PMID 19497422, 33049310)
- triphenyltin chloride inhibits the reaction [Rosiglitazone binds to PPARG protein] (PMID 19497422)
- triphenyltin chloride inhibits the reaction [Alitretinoin binds to RXRA protein] (PMID 15941851)
- triphenyltin chloride inhibits the reaction [triphenyltin hydroxide binds to RXRA protein] (PMID 15941851)
- [triphenyltin chloride results in increased abundance of triphenyltin] which results in increased expression of SREBF1 mRNA (PMID 35998708)
- triphenyltin chloride binds to and results in increased activity of THRB protein (PMID 33049310)
- [Tretinoin co-treated with triphenyltin chloride] results in decreased expression of VIM mRNA (PMID 31634547)
- Tretinoin promotes the reaction [triphenyltin chloride results in decreased expression of VIM protein] (PMID 30806631, 31634547)

Effects on cell and tissue processes:
- triphenyltin chloride results in decreased cell population proliferation, in Mammary Glands, Human, Cell Line, Tumor (PMID 28709983)
- triphenyltin chloride results in increased peptidase activator activity involved in apoptotic process, in Mammary Glands, Human, Cell Line, Tumor (PMID 28709983)
